J2326 compound
Rattus norvegicus, Comparative Toxicogenomics Database, MeSH C000603033

J2326 compound results in increased phosphorylation of protein:
- Mapk1, Mapk3 (PMID 25596491)

Effects on cell and tissue processes:
- J2326 compound results in increased positive regulation of neuron projection development, in PC12 Cells, Neurites (PMID 25596491)
- U 0126 inhibits the reaction [J2326 compound results in increased positive regulation of neuron projection development], in PC12 Cells, Neurites (PMID 25596491)
